Silibinin sensitizes TRAIL-mediated apoptosis by upregulating DR5 through ROS-induced endoplasmic reticulum stress-Ca2+-CaMKII-Sp1 pathway
Silibinin sensitizes TRAIL-mediated apoptosis by upregulating DR5 through ROS-induced endoplasmic reticulum stress-Ca2+-CaMKII-Sp1 pathway. Matharage Gayani Dilshara, et al. Oncotarget. 2018 Feb 13;9(12):10324-10342. PMC5828202, F10

Binding of TRAIL to DR5 leads to activation of the caspase cascade system, and silibinin enhances TRAIL sensitivity for apoptosis. Silibinin stimulates ER stress along with PERK-eIF2α-ATF4, which may open Ca2+ channels on the ER by activating CHOP. Consequently, cytosolic Ca2+ influx in response to silibinin induces Ca2+-sensitive CaMKII. CaMKII directly upregulates DR5 expression or indirectly links with the Sp1 pathway, causing sensitization of cells to TRAIL-mediated apoptosis.

Possible Homo sapiens genes, matched automatically to the figure's text: EIF2A, ATF4, SP1
